ModelSEED biochemistry: compounds

beta-D-Man-(1->4)-beta-D-Man-(1->4)-D-Man (cpd40138): formula C18H32O16, charge 0; SMILES OC[C@H]1O[C@@H](O[C@H]2[C@H](O)[C@H](O)[C@H](O[C@H]3[C@H](O)[C@H](O)C(O)O[C@@H]3CO)O[C@@H]2CO)[C@@H](O)[C@@H](O)[C@@H]1O; InChIKey FYGDTMLNYKFZSV-CUGKXTJTSA-N; synonyms (Man)3; Mannotriose; WURCS=2.0/2,3,2/[a1122h-1x_1-5][a1122h-1b_1-5]/1-2-2/a4-b1_b4-c1; beta-D-mannopyranosyl-(1->4)-beta-D-mannopyranosyl-(1->4)-D-mannopyranose; beta-D-mannosyl-(1->4)-beta-D-mannosyl-(1->4)-D-mannose; ChEBI 62785; reaction: H2O + alpha-D-Gal-(1->6)-beta-D-Man-(1->4)-beta-D-Man-(1->4)-D-Man <=> Galactose + beta-D-Man-(1->4)-beta-D-Man-(1->4)-D-Man (rxn56898)
a reduced flavin (cpd40139): formula C12H11N4O2R, charge 0; SMILES *N1c2cc(C)c(C)cc2Nc2c1[nH]c(=O)[nH]c2=O; synonyms 1,5-dihydroflavins; reduced flavin; reduced flavins; ChEBI 62787; reaction: NAD + a reduced flavin <=> NADH + 2 H+ + Oxidized- (rxn49995)
heme d cis-diol (cpd40140): formula C34H32FeN4O6, charge -2; SMILES C=CC1=C(C)C2=[N+]3C1=Cc1c(C)c(C=C)c4[n]1[Fe-2]31[n]3c(c(C)c(CCC(=O)[O-])c3=CC3=[N+]1C(=C4)[C@](C)(O)[C@@]3(O)CCC(=O)[O-])=C2; InChIKey MOJXKLGISUXBRA-SJCLGREOSA-L; synonyms ferroheme d cis-diol(2-); ferroheme d(2-); haem d cis-diol(2-); heme d(2-); {3,3'-[(2RS,3SR)-7,12-diethenyl-2,3-dihydroxy-3,8,13,17-tetramethyl-2,3-dihydroporphyrin-2,18-diyl-kappa(4)N(21),N(22),N(23),N(24)]dipropanoato(4-)}ferrate(2); ChEBI 62814; reaction: H2O2 + Heme <=> heme d cis-diol (rxn50155)
2-methylthio-N(6)-(cis-4-hydroxy-dimethylallyl)adenosine residue (cpd40141): formula C16H21N5O4R2S, charge 0; SMILES *C[C@H]1O[C@@H](n2cnc3c(NC/C=C(/C)CO)nc(SC)nc32)[C@H](O)[C@@H]1O*; synonyms 2-methylsulfanyl-N(6)-(cis-4-hydroxy-Delta(2)-isopentenyl)adenosine; N-[(2Z)-4-hydroxy-3-methylbut-2-en-1-yl]-2-(methylsulfanyl)adenosine-O(3),5-diyl; ms(2)io(6)A; ChEBI 62836
6alpha-hydroxy-17beta-estradiol (cpd40142): formula C18H24O3, charge 0; SMILES C[C@]12CC[C@@H]3c4ccc(O)cc4[C@@H](O)C[C@H]3[C@@H]1CC[C@@H]2O; InChIKey QZZRQURPSRWTLG-WOVZSMEKSA-N; synonyms 6alpha-hydroxyestradiol; estra-1,3,5(10)-triene-3,6alpha,17beta-triol; ChEBI 62847; reaction: O2 + Estradiol + reduced [NADPH--hemoprotein reductase] <=> H2O + H+ + 6alpha-hydroxy-17beta-estradiol + oxidized [NADPH--hemoprotein reductase] (rxn52435)
2-methylthio-N(6)-(dimethylallyl)adenosine residue (cpd40143): formula C16H21N5O3R2S, charge 0; SMILES *C[C@H]1O[C@@H](n2cnc3c(NCC=C(C)C)nc(SC)nc32)[C@H](O)[C@@H]1O*; synonyms 2-methylsulfanyl-N(6)-(Delta(2)-isopentenyl)adenosine residue; N-(3-methylbut-2-en-1-yl)-2-(methylsulfanyl)adenosine-O(3),5-diyl; ms(2)i(6)A; ChEBI 62866
beta-D-Man-(1->4)-beta-D-Man-(1->4)-beta-D-Man-(1->4)-D-Man (cpd40144): formula C24H42O21, charge 0; SMILES OC[C@H]1O[C@@H](O[C@H]2[C@H](O)[C@H](O)[C@H](O[C@H]3[C@H](O)[C@H](O)[C@H](O[C@H]4[C@H](O)[C@H](O)C(O)O[C@@H]4CO)O[C@@H]3CO)O[C@@H]2CO)[C@@H](O)[C@@H](O)[C@@H]1O; InChIKey LUEWUZLMQUOBSB-MHJOMNRISA-N; synonyms WURCS=2.0/2,4,3/[a1122h-1x_1-5][a1122h-1b_1-5]/1-2-2-2/a4-b1_b4-c1_c4-d1; beta-D-Manp-(1->4)-beta-D-Manp-(1->4)-beta-D-Manp-(1->4)-D-Manp; beta-D-mannopyranosyl-(1->4)-beta-D-mannopyranosyl-(1->4)-beta-D-mannopyranosyl-(1->4)-D-mannopyranose; ChEBI 62973; reaction: H2O + beta-D-Man-(1->4)-[alpha-D-Gal-(1->6)]-beta-D-Man-(1->4)-beta-D-Man-(1->4)-D-Man <=> Galactose + beta-D-Man-(1->4)-beta-D-Man-(1->4)-beta-D-Man-(1->4)-D-Man (rxn56901)
D-cellopentaose (cpd40145): formula C30H52O26, charge 0; SMILES OC[C@H]1O[C@@H](O[C@H]2[C@H](O)[C@@H](O)[C@H](O[C@H]3[C@H](O)[C@@H](O)[C@H](O[C@H]4[C@H](O)[C@@H](O)[C@H](O[C@H]5[C@H](O)[C@@H](O)C(O)O[C@@H]5CO)O[C@@H]4CO)O[C@@H]3CO)O[C@@H]2CO)[C@H](O)[C@@H](O)[C@@H]1O; InChIKey FTNIPWXXIGNQQF-XHCCAYEESA-N; synonyms beta-D-Glcp-(1->4)-beta-D-Glcp-(1->4)-beta-D-Glcp-(1->4)-beta-D-Glcp-(1->4)-D-Glcp; beta-D-glucopyranosyl-(1->4)-beta-D-glucopyranosyl-(1->4)-beta-D-glucopyranosyl-(1->4)-beta-D-glucopyranosyl-(1->4)-D-glucopyranose; ChEBI 62976; reaction: O2 + D-cellopentaose => H2O2 + D-cellopentaono-1,5-lactone (rxn54704)
3-hydroxy-9,10-secoandrosta-1,3,5(10)-triene-9,17-dione (cpd40147): formula C19H24O3, charge 0; SMILES Cc1ccc(O)cc1CCC1C(=O)CC[C@]2(C)C(=O)CC[C@@H]12; InChIKey ZWXONJFCJAGEBA-RRSHCKCTSA-N; synonyms (8xi)-3-hydroxy-9,10-secoandrosta-1,3,5(10)-triene-9,17-dione; 9,10-secoandrosta-1,3,5(10)-triene-9,17-dione, 3-hydroxy-; secophenol; ChEBI 63245; reaction: O2 + FMNH2 + 3-hydroxy-9,10-secoandrosta-1,3,5(10)-triene-9,17-dione => H2O + FMN + 3,4-Dihydroxy-9,10-secoandrosta-1,3,5(10)-triene-9,17-dione (rxn50025)
beta-D-4-deoxy-Delta(4)-GlcpA-(1->3)-beta-D-GalpNAc (cpd40150): formula C14H20NO11, charge -1; SMILES CC(=O)N[C@@H]1[C@@H](O[C@@H]2OC(C(=O)[O-])=C[C@H](O)[C@H]2O)[C@@H](O)[C@@H](CO)O[C@H]1O; InChIKey DLGJWSVWTWEWBJ-MUODBDBBSA-M; ChEBI 63263; reaction: H2O + beta-D-4-deoxy-Delta(4)-GlcpA-(1->3)-beta-D-GalpNAc <=> N-Acetyl-beta-D-galactosamine + 5-keto-4-deoxyuronate (rxn50015)
beta-D-4-deoxy-Delta(4)-GlcpA-(1->3)-beta-D-GalpNAc6S (cpd40151): formula C14H19NO14S, charge -2; SMILES CC(=O)N[C@@H]1[C@@H](O[C@@H]2OC(C(=O)[O-])=C[C@H](O)[C@H]2O)[C@@H](O)[C@@H](COS(=O)(=O)[O-])O[C@H]1O; InChIKey BUJZTFINDCQRGP-MUODBDBBSA-L; synonyms 2-acetamido-2-deoxy-6-O-sulfonato-beta-D-galactopyranos-3-O-yl 4-deoxy-alpha-L-threo-hex-4-enopyranuronate; ChEBI 63267; reaction: H2O + beta-D-4-deoxy-Delta(4)-GlcpA-(1->3)-beta-D-GalpNAc6S <=> N-Acetyl-D-galactosamine 6-sulfate + 5-keto-4-deoxyuronate (rxn50014)
a 4'-hydroxyisoflavone (cpd40152): formula C15HO3R9, charge 0; SMILES *c1oc2c(*)c(*)c(*)c(*)c2c(=O)c1-c1c(*)c(*)c(O)c(*)c1*; synonyms 4'-hydroxyisoflavone; ChEBI 63328; reaction: S-Adenosyl-L-methionine + a 4'-hydroxyisoflavone <=> S-Adenosyl-homocysteine + H+ + a 4'-methoxyisoflavone (rxn50027)
18-hydroxy-(5Z,8Z,11Z,14Z)-eicosatetraenoate (cpd40154): formula C20H31O3, charge -1; SMILES CCC(O)CC/C=C\C/C=C\C/C=C\C/C=C\CCCC(=O)[O-]; InChIKey PPCHNRUZQWLEMF-XBOCNYGYSA-M; synonyms (+/-)18-HETE; (5Z,8Z,11Z,14Z)-18-hydroxy-5,8,11,14-eicosatetraenoate; (5Z,8Z,11Z,14Z)-18-hydroxy-5,8,11,14-icosatetraenoate; (5Z,8Z,11Z,14Z)-18-hydroxyeicosa-5,8,11,14-tetraenoate; (5Z,8Z,11Z,14Z)-18-hydroxyicosa-5,8,11,14-tetraenoate; (5Z,8Z,11Z,14Z)-18-hydroxyicosatetraenoate; (Z,Z,Z,Z)-18-hydroxy-5,8,11,14-eicosatetraenoate; (Z,Z,Z,Z)-18-hydroxy-5,8,11,14-icosatetraenoate; MetaCyc 18-HETE; ChEBI 63590; reaction: O2 + Arachidonate + reduced [NADPH--hemoprotein reductase] <=> H2O + H+ + 18-hydroxy-(5Z,8Z,11Z,14Z)-eicosatetraenoate + oxidized [NADPH--hemoprotein reductase] (rxn51069)
1,2-di-(9Z-octadecenoyl)-3-beta-D-galactosyl-sn-glycerol (cpd40158): formula C45H82O10, charge 0; SMILES CCCCCCCC/C=C\CCCCCCCC(=O)OC[C@H](CO[C@@H]1O[C@H](CO)[C@H](O)[C@H](O)[C@H]1O)OC(=O)CCCCCCC/C=C\CCCCCCCC; InChIKey FYKCSQSTKDUTFT-KMILUJHCSA-N; synonyms (2S)-3-(beta-D-galactopyranosyloxy)propane-1,2-diyl (9Z,9'Z)bis-octadec-9-enoate; 1,2-di-O-oleoyl-3-O-(beta-D-galactopyranosyl)-sn-glycerol; 1,2-di-O-oleoyl-3-O-(beta-D-galactosyl)-sn-glycerol; 3-O-beta-D-Galp-1,2-di-O-Ole-sn-GRO; ChEBI 63775; reaction: UDP-D-galactopyranose + 1,2-diolein <=> UDP + H+ + 1,2-di-(9Z-octadecenoyl)-3-beta-D-galactosyl-sn-glycerol (rxn52632)
(24S)-7alpha,24-dihydroxycholest-4-en-3-one (cpd40159): formula C27H44O3, charge 0; SMILES CC(C)[C@@H](O)CC[C@@H](C)[C@H]1CC[C@H]2[C@@H]3[C@H](O)C=C4CC(=O)CC[C@]4(C)[C@H]3CC[C@]12C; InChIKey MAFPLTGBUMLABQ-GXKBHXPCSA-N; synonyms 4-cholesten-7alpha,24(S)-diol-3-one; ChEBI 63838; reaction: NAD + (24S)-Cholest-5-ene-3beta,7alpha,24-triol <=> NADH + H+ + (24S)-7alpha,24-dihydroxycholest-4-en-3-one (rxn52418)
3,16-dihydroxyhexadecanoate (cpd40162): formula C16H31O4, charge -1; SMILES O=C([O-])CC(O)CCCCCCCCCCCCCO; InChIKey ZGYXOTYZKRXDBF-UHFFFAOYSA-M; synonyms 3,16-dihydroxypalmitate; 3,16-dihydroxypalmitate(1-); ChEBI 63904; reaction: O2 + 3-Hydroxypalmitic acid + reduced [NADPH--hemoprotein reductase] <=> H2O + H+ + 3,16-dihydroxyhexadecanoate + oxidized [NADPH--hemoprotein reductase] (rxn51052)
4-methylpentan-1-ol (cpd40163): formula C6H14O, charge 0; SMILES CC(C)CCCO; InChIKey PCWGTDULNUVNBN-UHFFFAOYSA-N; synonyms 2-Methyl-5-pentanol; 4-Methyl-1-pentanol; 4-Methylpentanol; Isohexanol; Isohexyl alcohol; iso-Hexanol; ChEBI 63910; reaction: NADP + 4-methylpentan-1-ol <=> NADPH + H+ + Isohexanal (rxn54467)
2,2'-disulfonyl azobenzene (cpd40164): formula C12H8N2O6S2, charge -2; SMILES O=S(=O)([O-])c1ccccc1/N=N/c1ccccc1S(=O)(=O)[O-]; InChIKey APPAXLRBULXMAH-BUHFOSPRSA-L; synonyms 2,2'-(E)-diazene-1,2-diyldibenzenesulfonate; ChEBI 63950; reaction: 2 H2O2 + Reactive Blue 5 => 2 H2O + 2 H+ + Phthalate + 3-[(4-amino-6-chloro-1,3,5-triazin-2-yl)amino]benzenesulfonate + 2,2'-disulfonyl azobenzene (rxn49812)
lupanine (cpd40165): formula C15H25N2O, charge 1; SMILES O=C1CCC[C@@H]2[C@H]3C[C@@H](CN12)[C@@H]1CCCC[NH+]1C3; InChIKey JYIJIIVLEOETIQ-XDQVBPFNSA-O; synonyms 2-oxospartein-16-ium; lupaninium; ChEBI 64261; reaction: H2O + lupanine + 2 Fe(III)-[cytochrome c] <=> 2 H+ + 17-hydroxylupanine + 2 Fe(II)-[cytochrome c] (rxn50086)
17-hydroxylupanine (cpd40166): formula C15H25N2O2, charge 1; SMILES O=C1CCC[C@@H]2[C@H]3C[C@@H](CN12)[C@@H]1CCCC[NH+]1C3O; InChIKey LCORZQTZVFOPGT-IZADBBIGSA-O; synonyms 17-hydroxy-2-oxospartein-16-ium; 17-hydroxylupaninium; ChEBI 64262; reaction: H2O + lupanine + 2 Fe(III)-[cytochrome c] <=> 2 H+ + 17-hydroxylupanine + 2 Fe(II)-[cytochrome c] (rxn50086)
(2R,4S)-bornyl diphosphate (cpd40167): formula C10H17O7P2, charge -3; SMILES CC1(C)[C@H]2CC[C@]1(C)[C@H](OP(=O)([O-])OP(=O)([O-])[O-])C2; InChIKey VZPAJODTZAAANV-QXFUBDJGSA-K; synonyms (2R,4S)-1,7,7-trimethylbicyclo[2.2.1]hept-2-yl diphosphate; ChEBI 64285; reaction: Geranyldiphosphate => (2R,4S)-bornyl diphosphate (rxn50088)
4-demethylwyosine residue (cpd40168): formula C13H13N5O7PR2, charge -1; SMILES *O[C@H]1[C@@H](O)[C@H](n2cnc3c(=O)n4cc(C)[nH]c4nc32)O[C@@H]1COP(*)(=O)[O-]; ChEBI 64315
1-O-(9Z-octadecenyl)-sn-glycero-3-phosphocholine (cpd40171): formula C26H54NO6P, charge 0; SMILES CCCCCCCC/C=C\CCCCCCCCOC[C@@H](O)COP(=O)([O-])OCC[N+](C)(C)C; InChIKey XWYSLMAMRKYUFH-HTOVTZSWSA-N; synonyms (2R)-2-hydroxy-3-[(9Z)-octadec-9-en-1-yloxy]propyl 2-(trimethylammonio)ethyl phosphate; (2R)-2-hydroxy-3-[(9Z)-octadec-9-en-1-yloxy]propyl 2-(trimethylazaniumyl)ethyl phosphate; 1-(9Z-octadecenyl)-sn-glycero-3-phosphocholine; 1-[(9Z)-octadec-9-en-1-yl]-sn-glycero-3-phosphocholine; PC(O-18:1(9Z)/0:0); lysoPC(O-18:1); ChEBI 64396; reaction: H2O + 1-O-(9Z-octadecenyl)-sn-glycero-3-phosphocholine => H+ + Choline + 1-O-(9Z-octadecenyl)-sn-glycero-3-phosphate (rxn51422)
2-hydroxybutanoate (cpd40173): formula C4H7O3, charge -1; SMILES CCC(O)C(=O)[O-]; InChIKey AFENDNXGAFYKQO-UHFFFAOYSA-M; synonyms 2-hydroxybutanoic acid; 2-hydroxybutyric acid; a 2-hydroxybutyrate; alpha-hydroxybutanoate; alpha-hydroxybutyrate; alpha-hydroxybutyric acid; MetaCyc Hydroxy-Butyrates; ChEBI 64552; reaction: NADP + 2-hydroxybutanoate <=> NADPH + H+ + 2-Oxobutyrate (rxn53336)
3-hexadecanoyl-sn-glycerol (cpd40182): formula C19H38O4, charge 0; SMILES CCCCCCCCCCCCCCCC(=O)OC[C@H](O)CO; InChIKey QHZLMUACJMDIAE-GOSISDBHSA-N; synonyms (2R)-2,3-dihydroxypropyl hexadecanoate; (2R)-2,3-dihydroxypropyl palmitate; (R)-1-monopalmitin; (R)-2,3-dihydroxypropyl n-hexadecanoate; sn-glycerol 3-palmitate; ChEBI 64757; reaction: 1,2-(9Z-octadecenoyl)-sn-glycero-3-phosphocholine + 3-hexadecanoyl-sn-glycerol <=> 1-(9Z)-octadecenoyl-3-hexadecanoyl-sn-glycerol + (9Z-octadecenoyl)-sn-glycero-3-phosphocholine (rxn50863)